GudR - Comamonadaceae
Comamonadaceae, RegPrecise 3

Biological process: Glucarate utilization
Regulator family: LacI
Regulator type: Transcription factor
Genomes: Polaromonas sp. JS666 (7 genes); Polaromonas naphthalenivorans CJ2 (1 genes); Acidovorax avenae subsp. citrulli AAC00-1 (3 genes); Methylibium petroleiphilum PM1 (3 genes)
Most common sites: GGATGTTAACGTTAACATCC, AAAAGGTAGCGCTACCATTC, CAATGGTAGCGCTACCTTTA, AATTGTTAGCGCTAACATTC, GACTGGTAGCGCTATCGTCG, GCAAGTTAGCGTTAACATCA

Regulated gene orthologs, most conserved first:
- gudD (Glucarate dehydratase (EC 4.2.1.40)): 4 of 4 genomes (Bpro_3421, Pnap_1130, Aave_3623, Mpe_A0970)
- tctC4 (Tripartite tricarboxylate transporter family receptor, putative transporter for uronates): 3 of 4 genomes (Bpro_3420, Aave_3624, Mpe_A0969)
- gudR (Predicted D-glucarate utilization regulator, LacI family): 3 of 4 genomes (Bpro_3418, Aave_3625, Mpe_A0968)
- kdgD (5-dehydro-4-deoxyglucarate dehydratase (EC 4.2.1.41)): 1 of 4 genomes (Bpro_3419)
- kgsD (Alpha-ketoglutaric semialdehyde dehydrogenase (EC 1.2.1.26)): 1 of 4 genomes (Bpro_3422)
- tctC (Tripartite tricarboxylate transporter family receptor, putative transporter for uronates): 1 of 4 genomes (Bpro_4526)
